Candidate Homo sapiens genes, from OCR of the figure and alias matching: GHRL, TBATA, BDNF

Caption: Peripherally-derived feeding-relevant signals occurring during the preprandial (left column), prandial (center column), and postprandial (right column) stages of feeding converge with neural processing in the hippocampus (HPC) to promote learning and memory for various elements of a feeding episode. These mnemonic episodic elements include the spatial location of a food source, as well as the temporal, nutritive, and social aspects of a meal (mnemonic elements depicted in the cartoon across the bottom row). During the preprandial/appetitive stage, elevated ghrelin signaling promotes HPC-dependent spatial and episodic memory formation related to food procurement via GHSR action in HPC neurons. In the prandial stage, within-meal gut-derived vagal sensory signaling enhances HPC-dependent memory for visuospatial and external contextual features related to a feeding episode via an ascending multisynaptic hindbrain-septal-HPC pathway. In addition, endocrine signals (glucagon-like peptide-1, GLP-1, insulin) are released prandially and immediately postprandially, which each independently contribute to meal-related episodic mnemonic elements (e.g., memory of the nutritive quality of a meal, food location) via direct action on HPC neurons, as well as indirectly through metabolic pathways. The adipokine leptin is presented as a signal that influences HPC-dependent memory (via direct action on HPC neurons) across all feeding stages, potentially via a modulatory mechanism such that optimal leptin levels associated with healthy energy status promote food-related memory.
Paper: Regulation of Memory Function by Feeding-Relevant Biological Systems: Following the Breadcrumbs to the Hippocampus. Andrea N. Suarez, et al. Front Mol Neurosci. 2019;12:101. PMC6482164, Figure 1
Pathway figure: Regulation of Memory Function by Feeding-Relevant Biological Systems: Following the Breadcrumbs to the Hippocampus
